Simple feature construction method for predicting upstream/downstream signal flow in human protein-protein interaction networks
A simple feature construction method for predicting upstream/downstream signal flow in human protein-protein interaction networks. Suyu Mei, et al. Sci Rep. 2015;5:17983. PMC4673612, F6

The protein at the arrow start denotes the upstream protein and the protein at the arrow end denotes the downstream protein. For clarity, the predicted bi-directions and the undetermined directions are not drawn.

Possible Homo sapiens genes, matched automatically to the figure's text: PIAS3, CTNND1, ABI1, GJA1, YWHAB, JAK1, WASL, SH2D2A, SH3GL3, PRKCI, PRKCZ, JAK2, PTPRR, RALA, BRAF, RFXANK, GIT1, RALGDS, PLCE1, HRAS, PTK2, PRKCA, MAPK14, RPS6KA3, PRKCD, RASA1, SP1, GRB7, JUND, EPS15, CBLB, TNP1, EGF, PXN, PEAR1, YWHAZ, CEBPA, MYC, CEBPB, PDPK1, EPN1, NFKB1, FLOT2, HIP1, RELA, HDAC1, SPRY2, RALB, ASAP1, SH3GL2
